CXCR2-IQGAP1 complex
Homo sapiens, CORUM

The signaling scaffolding protein IQGAP1 was consistently identified with both the unstimulated and activated receptor immunoprecipitations. CXCR2 colocalizes with IQGAP1 at the leading edge of polarized human neutrophils. Amino acids 1-160 of IQGAP1 directly interact with the carboxyl-terminal domain of CXCR2 and stimulation with CXCL8 enhances IQGAP1 association with Cdc42 (PMID: 21876773).

Functions: G protein-coupled receptor signaling pathway; chemokine-mediated signaling pathway
Cell line: differentiated HL-60 cells, overexpressing CXCR2
Purification: anti bait coimmunoprecipitation
Reference: PMID 21876773

Subunits (2):
- IQGAP1 (IQ motif containing GTPase activating protein 1): Ras GTPase-activating-like protein IQGAP1
- CXCR2 (C-X-C motif chemokine receptor 2): C-X-C chemokine receptor type 2
